ykkC-yxkD regulon
Azorhizobium caulinodans ORS 571, RegPrecise 3

Biological process: Multidrug resistance
Regulator family: RF00442
Regulog: ykkC-yxkD - Rhizobiales
Regulator type: RNA regulatory element
Size: 7 genes in 1 operons
Method: comparative genomics reconstruction; positions are relative to the first gene's start codon

Regulated operons:
- uctB-uctP-uctA-amt3-amt4-ucaA-ucaB2. Element: GAGTTGGTGGCTAGG... at -113 (score 72.8). Genes: uctB (AZC_4397): Urea carboxylase-related ABC transporter, periplasmic substrate-binding protein; uctP (AZC_4398): Urea carboxylase-related ABC transporter, permease protein; uctA (AZC_4399): Urea carboxylase-related ABC transporter, ATPase protein; amt3 (AZC_4400): Urea carboxylase-related aminomethyltransferase (EC 2.1.2.10); amt4 (AZC_4401): Urea carboxylase-related aminomethyltransferase (EC 2.1.2.10); ucaA (AZC_4402): Urea carboxylase (EC 6.3.4.6) # [Carbamoyl-phosphate synthase large chain (EC 6.3.5.5), ATP binding domain/Biotin carboxylase (EC 6.3.4.14)/Allophanate hydrolase 2 subunit 2 (EC 3.5.1.54)/Allophanate hydrolase 2 subunit 1 (EC 3.5.1.54)/Biotin carboxyl ...; ucaB2 (AZC_4403): Allophanate hydrolase (EC 3.5.1.54) # truncated.
